MNXR178759: TRANS-RXNAVI-26433.ce.brachyexp.CPD-8249_CPD-8249

Reaction: (2R,3R,4S,5S,6R)-6-[[(2S,3R,4S,5R,6R)-3,4,5-Trihydroxy-6-[[(2S,3R,4S,5R,6R)-3,4,5-trihydroxy-6-(hydroxymethyl)oxan-2-yl]oxymethyl]oxan-2-yl]oxymethyl]oxane-2,3,4,5-tetrol [side 1] = (2R,3R,4S,5S,6R)-6-[[(2S,3R,4S,5R,6R)-3,4,5-Trihydroxy-6-[[(2S,3R,4S,5R,6R)-3,4,5-trihydroxy-6-(hydroxymethyl)oxan-2-yl]oxymethyl]oxan-2-yl]oxymethyl]oxane-2,3,4,5-tetrol [side 2]
Mass and charge balanced. Transport between compartments.

The same reaction in each source database:
- ModelSEED rxn29427 (TRANS-RXNAVI-26433.ce.brachyexp.CPD-8249_CPD-8249): Manninotriose [outside] = Manninotriose [inside]
- ModelSEED rxn33050 (TR_met669_c_m): Manninotriose [inside] = Manninotriose [outside]
